Jpx (MGI:MGI:2180008)
Organism: Mus musculus
Type: Gene Ontology causal activity model

Annotated activities:
- Jpx has no recorded molecular function [no data found: GO_REF:0000015]
- Jpx acts causally upstream of or within random inactivation of X chromosome [genetic interaction: PMID 24613346]
- Jpx acts causally upstream of or within positive regulation of transcription by RNA polymerase II (input Xist) [genetic interaction: PMID 21029862]
Other statements:
- Jpx has no recorded location [no data found: GO_REF:0000015]